Genetic inhibition of Notch signaling
Notch signaling inhibition protects against LPS mediated Osteolysis. Peeyush N Goel, et al. Biochem Biophys Res Commun. ;515(4):538-543. PMC7228139, F1

(A) Trans-activation of Notch signaling occurs upon ligand binding ((Jagged1 or Delta-like1) from transmitting cell to Notch receptor on the receiving cell. A series of proteolytic cleavages releases Notch intracellular domain (NICD) that translocate to the nucleus and interacts with MAML and CSL/RBPJ to form a ternary complex. This further leads to transcription of Notch target genes such as the Hes/Hey family of transcription factors. In our experimental model, we have genetically manipulated the Notch signaling pathway in myeloid cells that includes osteoclasts and their precursors. Mice expressing Cre recombinase under the direction of the Lysozyme M promoter (LysM) specific to myeloid lineage when bred to loxP-dnMAML or dnMAMLfl/- C57/BL6 mice, lead to expression of Cre recombinase, excision of stop codon and (B) expression of dnMAML fused to GFP. As seen in the panel B, osteoclasts from dnMAML mice differentiated ex vivo in presence of MCSF + RANKL for 3 days showed GFP expression while WT were negative for the same. Images were captured using Nikon Eclipse microscope (100× magnification) (C) Protein levels of NICD were detected using western blotting from WT and dnMAML osteoclasts ex vivo upon Notch stimulation (with or without Jagged 1, IgG as control). It was observed that levels of NICD remains unaltered in both the groups (WT and dnMAML) treated with MCSF or MCSF + RANKL confirming that Notch inhibition occurs as a downstream event post NICD release. This further corroborates our model under investigation supporting the fact that dnMAML expression inhibits the transcriptional complex culminating in specific Notch inhibition without altering the upstream signaling events.

Automatic matches of the figure's words to Homo sapiens gene names (unchecked): MAP6, NOTCH2, NOTCH4, NOTCH1, NOTCH3, CSHL1, TUBA3C, TUBA1A, TUBB4B, TUBE1, TUBA8, TUBB1, TUBA3E, TUBA3D, TUBB2B, TUBA4A, TUBB2A, TUBG1, TUBA1B, TUBB3, TUBB4A, TUBG2, TUBD1, TUBAL3, TUBB6, TUBA1C, TUBB, CSF1, TNFSF11
